Mitochondrial Complex IV inhibition
Key event 1543, AOP-Wiki

Level of organisation: Molecular
Upstream events: Binding of inhibitor to mitochondrial complex IV
Downstream events: Decreased, mitochondrial oxidative phosphorylation; Increase, Mitochondrial dysfunction

Part of:
- Mitochondrial complex inhibition leading to liver injury (AOP 273, as molecular initiating event)
- Inhibition of the mitochondrial complex IV of nigro-striatal neurons leads to parkinsonian motor deficits (AOP 589, as molecular initiating event)

How it works:
The mitochondrial complex IV (Cytochrome c oxidase) is an enzyme complex located in the inner membrane of mitochondria. It is the forth out of 5 complexes that together form the mitochondrial respiratory chain. It consists out of multiple subunits of cytochrome c oxidase, including cytochrome a and cytochrome a3.
The combination of these subunits catalyze following process:
-
The cytochrome c oxidase is involved in the process of oxidizing reduced cytochrome c to its oxidized form. A process that results in a free electron.
-
4 oxidation rounds results in enough electron to reduce 1 molecule oxygen to 2 molecules water.
The electron transfer in this process mediates the translocation of protons from the mitochondrial matrix through the inner membrane to the intermembrane space. The created proton gradient will be used to catalyze the reaction in which ADP is converted into ATP.
The initiation event is the reversibly or irreversibly interaction to any of the subunits in the mitochondrial complex IV, leading to an perturbation of the electron flow and an absence of proton transport via this complex.

How it is measured or detected:
-
Complex inhibition assays specifically for complex IV
The activity of complex IV is always tested in the bovine heart mitochondria provided within the kit. The kit relies on the following detection of complex IV activity:
The reduction of cytochrome c, which leads to a reduction in absorbance at 550nm can be measured.
-
Mitochondrial Membrane potential using fluorescent dyes.
Positive charged molecules will accumulated in the mitochondria in an inverse proportion as the membrane potential. More polarised mitochondria will accumulate more dye (Rhodamine123, TMRE, TMRM) - leading to a higher fluorescent signal - and the absence of membrane potential leads to an absence of fluorescent signal. An exception is the dye JC1, because this dye has green fluorescence when present in low concentrations (depolarisation) and red fluorescence when accumulated (hyperpolarized
Measurements
Complex inhibition assays
-
Cayman MitoCheck
MitoCheck® Complex IV Activity Assay Kit (Item No. 700990)
-
Abcam
MitoTox™ Complex IV OXPHOS Activity Assay Kit (ab109906)
Complex IV Human Enzyme Activity Microplate Assay Kit (ab109909)
-
BioVision
Cytochrome Oxidase Activity Colorimetric Assay Kit (K287)
Membrane potential dyes
-
Perry, 2011, mitochondrial membrane potential probes and proton gradient
-
Mitra, 2010, analysis of mitochondrial dynamics and functions using imaging approaches